Organism: Xylella fastidiosa (strain M23)

Sub-pathway: L-tryptophan from chorismate
Step 2 of 5: Anthranilate phosphoribosyltransferase, gene trpD (XfasM23_0159), UniProt B2I6S4, EC 2.4.2.18
  N-(5-phospho-beta-D-ribosyl)anthranilate + diphosphate = 5-phospho-alpha-D-ribose 1-diphosphate + anthranilate [RHEA:11768]
  Cofactors: Mg(2+)
  Function: Catalyzes the transfer of the phosphoribosyl group of 5-phosphorylribose-1-pyrophosphate (PRPP) to anthranilate to yield N-(5'-phosphoribosyl)-anthranilate (PRA).
  Evidence for the pathway: by sequence model
Step 3 of 5: N-(5'-phosphoribosyl)anthranilate isomerase, gene trpF (XfasM23_0643), UniProt B2I9J1, EC 5.3.1.24
  N-(5-phospho-beta-D-ribosyl)anthranilate = 1-(2-carboxyphenylamino)-1-deoxy-D-ribulose 5-phosphate [RHEA:21540]
  Evidence for the pathway: by sequence model
Step 4 of 5: Indole-3-glycerol phosphate synthase, gene trpC (XfasM23_0160), UniProt B2I6S5, EC 4.1.1.48
  1-(2-carboxyphenylamino)-1-deoxy-D-ribulose 5-phosphate + H(+) = (1S,2R)-1-C-(indol-3-yl)glycerol 3-phosphate + CO2 + H2O [RHEA:23476]
  Evidence for the pathway: by sequence model
Step 5 of 5: Tryptophan synthase alpha chain, gene trpA (XfasM23_0645), UniProt B2I9J3, EC 4.2.1.20
  (1S,2R)-1-C-(indol-3-yl)glycerol 3-phosphate + L-serine = D-glyceraldehyde 3-phosphate + L-tryptophan + H2O [RHEA:10532]
  Function: The alpha subunit is responsible for the aldol cleavage of indoleglycerol phosphate to indole and glyceraldehyde 3-phosphate.
  Evidence for the pathway: by sequence model
Step 5 of 5: Tryptophan synthase beta chain, gene trpB (XfasM23_0644), UniProt B2I9J2, EC 4.2.1.20
  (1S,2R)-1-C-(indol-3-yl)glycerol 3-phosphate + L-serine = D-glyceraldehyde 3-phosphate + L-tryptophan + H2O [RHEA:10532]
  Cofactors: pyridoxal 5'-phosphate
  Function: The beta subunit is responsible for the synthesis of L-tryptophan from indole and L-serine.
  Evidence for the pathway: by sequence model

Pathway: L-tryptophan biosynthesis (amino-acid biosynthesis) in Xylella fastidiosa (strain M23).
